guanosine deoxyribonucleotides de novo biosynthesis II

Organisms with evidence: Arabidopsis thaliana, Escherichia coli str. K-12 substr. MG1655, Homo sapiens, Saccharomyces cerevisiae, Saccharomyces cerevisiae S288C, Salmonella enterica subsp. enterica serovar Typhimurium
Source: MetaCyc

Identifier: PWY-7222
Pathway class: Guanosine Deoxyribonucleotide De Novo Biosynthesis
Part of: superpathway of guanosine nucleotides de novo biosynthesis II
Linked pathways: GDP -> guanosine ribonucleotides de novo biosynthesis; GTP -> guanosine ribonucleotides de novo biosynthesis
Expected taxonomic range: Bacteria
Key reactions: GTP reductase; 2'-deoxyguanosine 5'-diphosphate:oxidized NrdH glutaredoxin-like protein oxidoreductase

Reactions in order:
1. GDP + a reduced thioredoxin => dGDP + an oxidized thioredoxin + H2O (EC 1.17.4.1; GDPREDUCT-RXN)
   enzyme: GDP reductase [Arabidopsis thaliana], encoded by RNR1 (At2g21790) + RNR2A (At3g23580); cofactors: binuclear non-heme iron cluster
   enzyme: GDP reductase [Escherichia coli], encoded by nrdA (b2234) + nrdB (b2235); located in cytosol
   enzyme: GDP reductase [Homo sapiens], encoded by RRM1 (P23921) + RRM2 (P31350); cofactors: binuclear non-heme iron cluster; located in cytosol
   enzyme: GDP reductase [Saccharomyces cerevisiae], encoded by RNR2 (YJL026W) + RNR4 (YGR180C) + RNR1 (YER070W), RNR3 (YIL066C)
2. GDP + a reduced NrdH glutaredoxin-like protein => dGDP + an oxidized NrdH glutaredoxin-like protein + H2O (EC 1.17.4.1; RXN0-748)
   enzyme: GDP reductase [Salmonella enterica], encoded by nrdF (STM2808) + nrdE (STM2807); activated by ATP (allosteric); inhibited by dATP (competitive)
   enzyme: 2'-deoxyguanosine 5'-diphosphate:oxidized NrdH glutaredoxin-like protein oxidoreductase [Escherichia coli], encoded by nrdE (b2675) + nrdF (b2676); located in cytosol
3. ATP + dGDP => ADP + dGTP (EC 2.7.4.6; DGDPKIN-RXN)
   enzyme: dGDP kinase [Escherichia coli], encoded by ndk (b2518), adk (b0474); located in cytosol
   enzyme: dGDP kinase [Arabidopsis thaliana], encoded by NDPK1 (At4g09320)
   enzyme: dGDP kinase [Homo sapiens], encoded by NME1 (P15531) + NME2 (P22392)
   enzyme: dGDP kinase [Saccharomyces cerevisiae], encoded by YNK1 (YKL067W)
   follows step 1
4. formate + GTP + H+ => dGTP + CO2 + H2O (EC 1.1.98.6; RXN0-746)
   enzyme: GTP reductase [Escherichia coli], encoded by nrdD (b4238); activated by dTTP; inhibited by dATP; located in cytosol

Genes (18): RNR1, RNR2A, nrdA, nrdB, RRM1, RRM2, RNR2, RNR4, RNR3, nrdF, nrdE, ndk, NDPK1, NME1, NME2, adk, YNK1, nrdD
